TFIIH transcription factor core complex

Organism: Homo sapiens

Subunits:
TFIIH basal transcription factor complex helicase XPB subunit (ERCC3, UniProt P19447), EC 3.6.4.12. ATP-dependent 3'-5' DNA helicase, component of the core-TFIIH basal transcription factor, involved in nucleotide excision repair (NER) of DNA and, when complexed to CAK, in RNA transcription by RNA polymerase II. Acts by opening DNA either around the RNA transcription start site or the DNA damage.
General transcription factor IIH subunit 1 (GTF2H1, UniProt P32780). Component of the core-TFIIH basal transcription factor involved in nucleotide excision repair (NER) of DNA and, when complexed to CAK, in RNA transcription by RNA polymerase II.
General transcription factor IIH subunit 2 (GTF2H2, UniProt Q13888). Component of the core-TFIIH basal transcription factor involved in nucleotide excision repair (NER) of DNA and, when complexed to CAK, in RNA transcription by RNA polymerase II. The N-terminus interacts with and regulates XPD whereas an intact C-terminus is required for a successful escape of RNAP II form the promoter.
General transcription factor IIH subunit 3 (GTF2H3, UniProt Q13889). Component of the core-TFIIH basal transcription factor involved in nucleotide excision repair (NER) of DNA and, when complexed to CAK, in RNA transcription by RNA polymerase II. Anchors XPB.
General transcription factor IIH subunit 4 (GTF2H4, UniProt Q92759). Component of the core-TFIIH basal transcription factor involved in nucleotide excision repair (NER) of DNA and, when complexed to CAK, in RNA transcription by RNA polymerase II.